MNXR161257: Phospholipid: diacylglycerol acyltransferase (16:1(9Z)/20:5(5Z,8Z,11Z,14Z,17Z)/22:6(4Z,7Z,10Z,13Z,16Z,19Z))

Reaction: 1,2-Diacyl-sn-glycerol(16:1(9Z)/20:5(5Z,8Z,11Z,14Z,17Z)) + Phosphatidylethanolamine(22:6(4Z,7Z,10Z,13Z,16Z,19Z)/22:6(4Z,7Z,10Z,13Z,16Z,19Z)) = 1-22:6(4Z,7Z,10Z,13Z,16Z,19Z)-2-lysophosphatidylethanolamine + Triacylglycerol (16:1(9Z)/20:5(5Z,8Z,11Z,14Z,17Z)/22:6(4Z,7Z,10Z,13Z,16Z,19Z))
Not balanced or not checked.

The same reaction in each source database:
- BiGG PLDAGAT_HDE_EPA_DHA_PE_15_c (Phospholipid: diacylglycerol acyltransferase (16:1(9Z)/20:5(5Z,8Z,11Z,14Z,17Z)/22:6(4Z,7Z,10Z,13Z,16Z,19Z))): 1-22:6(4Z,7Z,10Z,13Z,16Z,19Z)-2-lysophosphatidylethanolamine + Triacylglycerol (16:1(9Z)/20:5(5Z,8Z,11Z,14Z,17Z)/22:6(4Z,7Z,10Z,13Z,16Z,19Z)) = 1,2-Diacyl-sn-glycerol(16:1(9Z)/20:5(5Z,8Z,11Z,14Z,17Z)) + Phosphatidylethanolamine(22:6(4Z,7Z,10Z,13Z,16Z,19Z)/22:6(4Z,7Z,10Z,13Z,16Z,19Z))
